Possible Homo sapiens genes, matched automatically to the figure's text: CRY1, CRY2, ELF3, CCA1

Caption: The pathway of circadian regulatory system of Arabidopsis thaliana according to the dynamic regulatory modeling in Table 1. The related genes are represented as ovals with different colors of light yellow (crytochrome), light blue (phytochrome), orange (biological clock genes), light green (some physiologically light-dependent downstream genes), and gray (other relevant genes not as target genes). There are three types of lines with colors of red (activation), blue (repression), and black. In addition to the black line representing the signal pipes from genes, the red lines are shown depending on the degree of activation whilst the blue lines are shown depending on the degree of repression. The black square symbol attached on the lines is the bifurcate node from the same pipe of signal. The circle symbol attached on the lines is the collecting nodes from different signal sources. The colored degree bar between activation and repression is also shown in the bottom of the figure.
Paper: Quantitative inference of dynamic regulatory pathways via microarray data. Wen-Chieh Chang, et al. BMC Bioinformatics. 2005;6:44-44. PMC555938, F5
Pathway figure: Pathway of circadian regulatory system of Arabidopsis thaliana according to the dynamic regulatory modeling in Table 1
